Organism: Escherichia coli (strain K12)

Sub-pathway: N-acetyl-alpha-D-glucosamine 1-phosphate from alpha-D-glucosamine 6-phosphate (route II)
Step 2 of 2: Bifunctional protein GlmU, gene glmU (b3730), UniProt P0ACC7, EC 2.7.7.23, 2.3.1.157
  alpha-D-glucosamine 1-phosphate + acetyl-CoA = N-acetyl-alpha-D-glucosamine 1-phosphate + CoA + H(+) [RHEA:13725] PMID:10428949, PMID:8083170, PMID:8555230
  N-acetyl-alpha-D-glucosamine 1-phosphate + UTP + H(+) = UDP-N-acetyl-alpha-D-glucosamine + diphosphate [RHEA:13509] PMID:10428949, PMID:8083170, PMID:8555230
  Cofactors: Mg(2+), Co(2+)
  Regulation: Inhibited by its reaction product N-acetylglucosamine-1-phosphate and by UDP-N-acetylmuramic acid, which is one of the first precursors specific for the peptidoglycan pathway.
  Location: Cytoplasm
  Function: Catalyzes the last two sequential reactions in the de novo biosynthetic pathway for UDP-N-acetylglucosamine (UDP-GlcNAc). The C-terminal domain catalyzes the transfer of acetyl group from acetyl coenzyme A to glucosamine-1-phosphate (GlcN-1-P) to produce N-acetylglucosamine-1-phosphate (GlcNAc-1-P), which is converted into UDP-GlcNAc by the transfer of uridine 5-monophosphate (from uridine 5-triphosphate), a reaction catalyzed by the N-terminal domain.
  Evidence for the pathway: by sequence model

Sub-pathway: UDP-N-acetyl-alpha-D-glucosamine from N-acetyl-alpha-D-glucosamine 1-phosphate
Step 1 of 1: Bifunctional protein GlmU, gene glmU (b3730), UniProt P0ACC7, EC 2.7.7.23, 2.3.1.157
  alpha-D-glucosamine 1-phosphate + acetyl-CoA = N-acetyl-alpha-D-glucosamine 1-phosphate + CoA + H(+) [RHEA:13725] PMID:10428949, PMID:8083170, PMID:8555230
  N-acetyl-alpha-D-glucosamine 1-phosphate + UTP + H(+) = UDP-N-acetyl-alpha-D-glucosamine + diphosphate [RHEA:13509] PMID:10428949, PMID:8083170, PMID:8555230
  Cofactors: Mg(2+), Co(2+)
  Regulation: Inhibited by its reaction product N-acetylglucosamine-1-phosphate and by UDP-N-acetylmuramic acid, which is one of the first precursors specific for the peptidoglycan pathway.
  Location: Cytoplasm
  Function: Catalyzes the last two sequential reactions in the de novo biosynthetic pathway for UDP-N-acetylglucosamine (UDP-GlcNAc). The C-terminal domain catalyzes the transfer of acetyl group from acetyl coenzyme A to glucosamine-1-phosphate (GlcN-1-P) to produce N-acetylglucosamine-1-phosphate (GlcNAc-1-P), which is converted into UDP-GlcNAc by the transfer of uridine 5-monophosphate (from uridine 5-triphosphate), a reaction catalyzed by the N-terminal domain.
  Evidence for the pathway: by sequence model

Pathway: UDP-N-acetyl-alpha-D-glucosamine biosynthesis (nucleotide-sugar biosynthesis) in Escherichia coli (strain K12).
